Transcription factor: RUVBL1 (RuvB like AAA ATPase 1)
Species: Homo sapiens
Database: TRRUST v2
Content: regulatory links found by sentence-based text mining and checked by hand

Repressed targets (1):
- TP53 (tumor protein p53): PMID 21617703
